C9orf72
Type: protein
Organism: Homo sapiens
Identifier: Q96LT7
Protein name: Guanine nucleotide exchange factor C9orf72

Targets:
- C9orf72 up-regulates the activity of RAB1A by binding. PMID 27334615
- C9orf72 up-regulates the activity of ULK1/Atg13/Fip200 (complex) by binding. PMID 27334615